Organism: Homo sapiens
Source: UniProt tissue, tissue

Members (52):
- ABHD2, AK7, ASRGL1, CAPZA3, CBLL2, CCDC34, CCR6, CFAP45, CFAP52, CFAP69, CIMAP2, CLXN, CRISP1, CST11, DEFB1, DEFB118, DNAJB3, G6PD, HYAL3, IFT74, IZUMO1, IZUMO4, MKRN2, MNS1, MORN5, MT-RNR2, NASP, ODF4, PGK1, PGK2, PIAS2, PLCZ1, PPFIA3, PPP1R2C, PRKACA, QRICH2, SLC25A31, SLC9C1, SPA17, SPACA3, SPACDR, SPAG1, SPANXA1, SPANXB1, SPANXD, SPATA31H1, SPATA8, SUN5, TCP11, TMEM81
- TSSK1B, UBR7

Category: Sperm